Compound: Bisnorbiotin
KEGG compound C20384

Properties
Formula: C8H12N2O3S
Exact mass: 216.0569
Mol weight: 216.26

Pathways
Biotin metabolism (map00780)

Cross-references
CAS: 16968-98-2
PubChem: 163312122
